MNXR162220: Phospholipase D (18:2(9Z,12Z)/14:0) (phosphatidylethanolamine)

Reaction: 1-9,12-octadecadienoyl-2-tetradecanoyl-sn-glycerol-3-phosphate + ethanolamine = Phosphatidylethanolamine(18:2(9Z,12Z)/14:0) + H2O
Not balanced or not checked.
Compounds:
- 1-9,12-octadecadienoyl-2-tetradecanoyl-sn-glycerol-3-phosphate (MNXM1093561; biggM:pa182n6140)
- ethanolamine (MNXM218; chebi:57603), C2H8NO, charge 1, SMILES [NH3+]CCO
- Phosphatidylethanolamine(18:2(9Z,12Z)/14:0) (MNXM1093888; biggM:pe182n6140)
- H2O (WATER; mnx:WATER), H2O, charge 0, SMILES [H]O[H]

The same reaction in each source database:
- BiGG PLDPE_LNA_MYRS_c (Phospholipase D (18:2(9Z,12Z)/14:0) (phosphatidylethanolamine)): Ethanolamine + H+ + 1-9,12-octadecadienoyl-2-tetradecanoyl-sn-glycerol-3-phosphate = H2O H2O + Phosphatidylethanolamine(18:2(9Z,12Z)/14:0)
